Acrolein
organism not stated, Comparative Toxicogenomics Database, MeSH D000171

Acrolein affects the metabolism of protein modified form:
- INS (PMID 14504272)

Acrolein results in increased activity of protein:
- TRPA1 (PMID 17684094)

Interactions in context:
- CYP2B1 results in increased chemical synthesis of Acrolein (PMID 10026857)

Effects on cell and tissue processes:
- Acrolein results in increased cell death, in Hepatocytes, Cells, Cultured (PMID 3421708)
- Acrolein results in increased membrane lipid catabolic process, in Hepatocytes, Cells, Cultured (PMID 3421708)
- Acrolein results in increased tear secretion, in Lacrimal Apparatus (PMID 27545873)
